Human Diseases in ICD-11 Classification (part 2 of 7)
KEGG BRITE hierarchy br08403

[02 Neoplasms]
    2F34 Benign neoplasm of male genital organs
    2F35 Benign neoplasm of urinary organs
      H01691 Renal angiomyolipoma
    2F36 Benign neoplasm of eye or ocular adnexa
      H01149 Ring dermoid of cornea
    2F37 Benign neoplasm of endocrine glands
      H01102 Pituitary adenomas
    2F3Y Benign neoplasms except of mesenchymal origin, of other specified site
    2F3Z Benign neoplasms except of mesenchymal origin, of unspecified site
Neoplasms of uncertain behaviour, except of lymphoid, haematopoietic, central nervous system or related tissues
  2F70 Neoplasms of uncertain behaviour of oral cavity or digestive organs
  2F71 Neoplasms of uncertain behaviour of middle ear, respiratory or intrathoracic organs
  2F72 Neoplasms of uncertain behaviour of skin
  2F73 Neoplasms of uncertain behaviour of retroperitoneum
  2F74 Neoplasms of uncertain behaviour of peritoneum
  2F75 Neoplasms of uncertain behaviour of breast
  2F76 Neoplasms of uncertain behaviour of female genital organs
  2F77 Neoplasms of uncertain behaviour of male genital organs
  2F78 Neoplasms of uncertain behaviour of urinary organs
  2F79 Neoplasms of uncertain behaviour of eye or ocular adnexa
  2F7A Neoplasms of uncertain behaviour of endocrine glands
    H00247 Multiple endocrine neoplasia syndrome
    H03073 Paraganglioma and gastric stromal sarcoma
  2F7B Neoplasms of uncertain behaviour of bone or articular cartilage
  2F7C Neoplasms of uncertain behaviour of connective or other soft tissue
  2F7Y Neoplasms of uncertain behaviour of other specified site
    H01134 Rhabdoid predisposition syndrome
    H02624 Tumor predisposition syndrome
  2F7Z Neoplasms of uncertain behaviour of unspecified site
Neoplasms of unknown behaviour, except of lymphoid, haematopoietic, central nervous system or related tissues
  2F90 Neoplasms of unknown behaviour of oral cavity or digestive organs
  2F91 Neoplasms of unknown behaviour of middle ear, respiratory or intrathoracic organs
  2F92 Neoplasms of unknown behaviour of skin
  2F93 Neoplasms of unknown behaviour of retroperitoneum
  2F94 Neoplasms of unknown behaviour of peritoneum
  2F95 Neoplasms of unknown behaviour of breast
  2F96 Neoplasms of unknown behaviour of female genital organs
  2F97 Neoplasms of unknown behaviour of male genital organs
  2F98 Neoplasms of unknown behaviour of urinary organs
  2F99 Neoplasms of unknown behaviour of eye or ocular adnexa
  2F9A Neoplasms of unknown behaviour of endocrine glands
  2F9B Neoplasms of unknown behaviour of bone or articular cartilage
  2F9C Neoplasms of unknown behaviour of connective or other soft tissue
  2F9Y Neoplasms of unknown behaviour of other specified site
  2F9Z Neoplasms of unknown behaviour of unspecified site

[03 Diseases of the blood or blood-forming organs]
Anaemias or other erythrocyte disorders
  Nutritional or metabolic anaemias
    3A00 Iron deficiency anaemia
      H01145 Atransferrinemia
      H01196 Hypochromic microcytic anemia
      H01278 Iron-refractory iron deficiency anemia
      H02206 Aceruloplasminemia
    3A01 Megaloblastic anaemia due to vitamin B12 deficiency
      H01277 Vitamin B12 deficiency anaemia
      H01190 Transcobalamin II deficiency
    3A02 Folate deficiency anaemia
      H01197 Dihydrofolate reductase deficiency
      H01262 Formiminotransferase deficiency
      H02761 Combined immunodeficiency and megaloblastic anemia with or without hyperhomocysteinemia
    3A03 Certain nutritional or metabolic anaemias
      H00198 Orotic aciduria
    3A0Z Nutritional or metabolic anaemias, unspecified
  Haemolytic anaemias
    Congenital haemolytic anaemia
      3A10 Hereditary haemolytic anaemia
        H02999 Congenital nonspherocytic hemolytic anemia
        H00668 Anemia due to disorders of glutathione metabolism
        H00231 Hereditary elliptocytosis
        H01125 Hereditary pyropoikilocytosis
        H02001 Familial pseudohyperkalemia
        H00230 Hereditary spherocytosis
        H00232 Hereditary stomatocytosis
        H00664 Anemia due to disorders of glycolytic enzymes
        H00674 Anemia due to disorders of nucleotide metabolism
        H00832 Core neuroacanthocytosis syndromes
        H01214 Rh-null hemolytic anemia (RHN)
        H01432 Choreoacanthocytosis
        H01434 Atypical hemolytic uremic syndrome
        H01720 Southeast Asian ovalocytosis
        H01978 Dehydrated hereditary stomatocytosis
        H01979 Overhydrated hereditary stomatocytosis
        H02002 Cryohydrocytosis
        H02658 X-linked congenital hemolytic anemia
      3A1Y Other specified congenital haemolytic anaemia
        H02868 Heinz body anemia
    Acquired haemolytic anaemia
      3A20 Acquired haemolytic anaemia, immune
        H01585 Autoimmune hemolytic anemia
      3A21 Acquired haemolytic anaemia, non-immune
        H01053 Paroxysmal nocturnal hemoglobinuria
      3A2Z Acquired haemolytic anaemia, unspecified
    3A4Z Haemolytic anaemias, unspecified
  3A50 Thalassaemias
    H00228 Thalassemia
    H01752 ATR-X syndrome
  3A51 Sickle cell disorders or other haemoglobinopathies
    H00229 Sickle cell disease
    H02930 Transient neonatal cyanosis
  Pure red cell aplasia
    3A60 Congenital pure red cell aplasia
      H00237 Diamond-Blackfan anemia
    3A61 Acquired pure red cell aplasia
      H01586 Acquired pure red cell aplasia
    3A6Z Pure red cell aplasia, unspecified
  3A70 Aplastic anaemia
    H01132 Aplastic anemia
    H00238 Fanconi anemia
    H00439 Shwachman-Diamond syndrome
    H00507 Dyskeratosis congenita
    H00788 Hoyeraal-Hreidarsson syndrome
    H00921 Revesz syndrome
    H02524 Ataxia-pancytopenia syndrome
    H02529 Bone marrow failure syndrome
    H02569 Pulmonary fibrosis and/or bone marrow failure, telomere-related
    H02608 Autoinflammatory-pancytopenia syndrome
  3A71 Anaemia due to chronic disease
    H01642 Renal anemia
  3A72 Sideroblastic anaemia
    H00982 Sideroblastic anemia
    H02670 Sideroblastic anemia with B-cell immunodeficiency, periodic fevers, and developmental delay
    H00898 Myopathy with lactic acidosis and sideroblastic anaemia
  3A73 Congenital dyserythropoietic anaemia
    H00917 Congenital dyserythropoietic anemia
    H03065 X-linked anemia with or without neutropenia and/or platelet abnormalities
  Polycythaemia
    3A80 Congenital polycythaemia
      H00236 Congenital polycythemia
    3A81 Acquired polycythaemia
    3A8Z Polycythaemia, unspecified
  3A90 Anaemia due to acute disease
  3A91 Congenital methaemoglobinaemia
    H00235 Methemoglobinemia
  3A92 Hereditary methaemoglobinaemia
    H00235 Methemoglobinemia
  3A93 Acquired methaemoglobinaemia
  3A94 Acute posthaemorrhagic anaemia
  3A9Y Other specified anaemias or erythrocyte disorders
    H02907 Elevated adenosine triphosphate of erythrocytes
  3A9Z Anaemias or other erythrocyte disorders, unspecified
Coagulation defects, purpura or other haemorrhagic or related conditions
  Coagulation defects
    Congenital or constitutional haemorrhagic condition
      3B10 Hereditary factor VIII deficiency
        H00219 Hemophilia
      3B11 Hereditary factor IX deficiency
        H00219 Hemophilia
      3B12 Von Willebrand disease
        H00219 Hemophilia
        H02092 von Willebrand disease
      3B13 Haemophilia C
        H00938 Factor XI deficiency
      3B14 Other inherited coagulation factor deficiency with bleeding tendency
        H01254 Congenital prothrombin deficiency
        H00222 Congenital fibrinogen deficiency
        H02257 Factor X deficiency
        H00995 Combined deficiency of vitamin K-dependent clotting factors
        H02256 Factor VII deficiency
        H00220 Factor V deficiency
        H00221 Combined deficiency of factors V and VIII
        H00945 Factor XIII deficiency
      3B15 Inherited coagulation factor deficiency without bleeding tendency
        H00941 Factor XII deficiency
        H01078 Fletcher factor deficiency
        H03056 High molecular weight kininogen deficiency
      3B1Z Congenital or constitutional haemorrhagic condition, unspecified
    Haemorrhagic diseases due to acquired coagulation factor defects
      3B20 Disseminated intravascular coagulation
        H01587 Disseminated intravascular coagulation
      3B21 Haemorrhagic disorder due to circulating anticoagulants or coagulation factors inhibitors
        H01759 Autoimmune acquired factor XIII (F13) deficiency
      3B22 Acquired haemophilia
      3B2Y Other specified haemorrhagic diseases due to acquired coagulation factor defects
    3B4Z Coagulation defects, unspecified
  Fibrinolytic defects
    3B50 Inherited fibrinolytic defects
      H00983 Alpha-2-plasmin inhibitor (a2-PI) deficiency
      H01106 Plasminogen activator inhibitor type 1 deficiency
      H01206 Plasminogen deficiency
    3B51 Acquired fibrinolytic defects
  3B60 Non-thrombocytopenic purpura
  3B61 Thrombophilia
    H00223 Inherited thrombophilia
    H01381 Antithrombin III deficiency
  3B62 Qualitative platelet defects
    H01235 Bleeding disorder platelet-type
    H01108 CD36 deficiency
    H02097 Gray platelet syndrome
    H00224 Bernard-Soulier syndrome
    H00226 Glanzmann thrombasthenia
    H01523 Wiskott-Aldrich syndrome
    H01162 Scott syndrome
    H02093 Platelet-type von Willebrand disease
    H02259 Stormorken syndrome
  3B63 Thrombocytosis
    H01612 Essential thrombocythemia
  3B64 Thrombocytopenia
    H00978 Thrombocytopenia (THC)
    H00227 Congenital amegakaryocytic thrombocytopenia
    H00233 MYH9-related disease
    H00578 Epstein syndrome
    H00867 Radioulnar synostosis with amegakaryocytic thrombocytopenia
    H01740 Macrothrombocytopenia
    H01847 Thrombocytopenia-absent radius syndrome
    H02052 Sebastian syndrome
    H02053 Fechtner syndrome
    H01240 Immune thrombocytopenia
    H02979 Fetomaternal alloimmune thrombocytopenia
    H00225 Thrombotic thrombocytopenic purpura
  3B65 Thrombotic microangiopathy, not elsewhere classified
  3B6Y Other specified coagulation defects, purpura or other haemorrhagic or related conditions
    H02749 Bleeding disorder vascular-type
  3B6Z Coagulation defects, purpura or other haemorrhagic or related conditions, unspecified
Diseases of spleen
  3B80 Congenital disorders of spleen
  3B81 Acquired disorders of spleen
  3B8Z Diseases of spleen, unspecified
3C0Y Other specified diseases of the blood or blood-forming organs
  H01013 Adult i phenotype
3C0Z Diseases of the blood or blood-forming organs, unspecified

[04 Diseases of the immune system]
Primary immunodeficiencies
  4A00 Primary immunodeficiencies due to disorders of innate immunity
    H01725 Primary immunodeficiency disease
    H02525 Disorders of innate immunity
    H02620 Autoinflammation with episodic fever and lymphadenopathy
    H00098 Chronic granulomatous disease
    H01094 Eosinophil peroxidase deficiency
    H02024 Neutrophil specific granule deficiency
    H02025 Myeloperoxidase deficiency
    H00104 Alternative complement pathway component defects
    H00102 Classic complement pathway component defects
    H00103 Late complement pathway defects
    H01006 Hereditary angioedema
    H00105 Mannose-binding lectin pathway component defects
    H00106 Complement regulatory protein defects
    H01136 Carboxypeptidase N deficiency
    H02904 Complement hyperactivation, angiopathic thrombosis, and protein-losing enteropathy
    H00089 IFN-gamma/IL-12 axis
    H00096 Defects of toll-like receptor signaling
    H00721 Pyogenic bacterial infections, recurrent, due to MYD88 deficiency
    H00090 NK cell defects
    H00097 WHIM syndrome
    H00101 Other phagocyte defects
  4A01 Primary immunodeficiencies due to disorders of adaptive immunity
    H01725 Primary immunodeficiency disease
    H02526 Disorders of adaptive immunity
    H00085 Agammaglobulinemias
    H02308 Immunodeficiency-centromeric instability-facial anomalies syndrome
    H00086 Immunodeficiency with hyper-IgM
    H03083 Mendez-Johnson immunoneurologic syndrome
    H00088 Common variable immunodeficiency
    H00093 Combined immunodeficiency
    H00091 T-B+Severe combined immunodeficiency
    H00092 T-B-Severe combined immunodeficiency
    H01128 Reticular dysgenesis
    H01244 T+B+Severe combined immunodeficiencies (SCIDs)
    H02309 Adenosine deaminase deficiency
    H02554 Omenn syndrome
    H00984 MHC class I deficiency
    H01303 Hypercatabolic hypoproteinemia
    H00985 MHC class II deficiency
    H00087 Other humoral immunodeficiencies
    H00924 Severe combined immunodeficiency with microcephaly, growth retardation, and sensitivity to ionizing radiation
    H01181 T-cell immunodeficiency congenital alopecia and nail dystrophy
    H01387 Activated PI3K-delta syndrome
    H02015 LIG4 syndrome
    H02133 Vici syndrome
    H02585 Roifman-Chitayat syndrome
    H03067 T-cell immunodeficiency with thymic aplasia
    H03075 X-linked immunodeficiency with magnesium defect, Epstein-Barr virus infection, and neoplasia
    H01971 IPEX syndrome
    H02792 Immune dysregulation, autoimmunity, and autoinflammation
    H02957 ICHAD syndrome
    H02958 Immunodysregulation with variable immunodeficiency and autoimmunity
    H00108 Autoimmune lymphoproliferative syndromes
    H01969 X-linked lymphoproliferative syndrome
    H01970 Lymphoproliferative syndrome
    H00109 Familial hemophagocytic lymphohistiocytosis
    H03013 Immune dysregulation, neurodevelopmental defects, and colitis
    H02491 Immunoskeletal dysplasia with neurodevelopmental abnormalities
    H02574 BILU syndrome
    H00064 Ataxia telangiectasia
    H00094 Immunodeficiency associated with DNA repair defects
    H00296 Defects in RecQ helicases
    H00403 Disorders of nucleotide excision repair
    H00962 RIDDLE syndrome
    H01344 Nijmegen breakage syndrome
    H01346 Bloom syndrome
    H02014 Ataxia-telangiectasia-like syndrome
    H00580 Schimke immunoosseous dysplasia
    H01264 Hepatic venoocclusive disease with immunodeficiency
    H01968 Hyper-IgE syndrome
  4A0Y Other specified primary immunodeficiencies
    H00107 Other well-defined immunodeficiency syndromes
    H01245 Immunodeficiency without anhidrotic ectodermal dysplasia
  4A0Z Primary immunodeficiencies, unspecified
4A20 Acquired immunodeficiencies
  H00406 Acquired immunodeficiency syndrome (AIDS)
Nonorgan specific systemic autoimmune disorders
  4A40 Lupus erythematosus
    H00080 Systemic lupus erythematosus
    H01500 Lupus nephritis
  4A41 Idiopathic inflammatory myopathy
    H01604 Polymyositis and dermatomyositis
    H01229 Inclusion body myopathy 3
    H01505 Inclusion body myositis
    H02031 Inclusion body myopathy with Paget disease of bone and frontotemporal dementia
  4A42 Systemic sclerosis
    H01492 Systemic sclerosis
  4A43 Overlap or undifferentiated nonorgan specific systemic autoimmune disease
    H01761 Immunoglobulin G4-related disease
    H01502 Sjogren syndrome
    H01710 Mixed connective tissue disease
    H01693 Eosinophilic fasciitis
    H01133 Reynolds syndrome
    H01232 Syndromic multisystem autoimmune disease
    H02540 Infantile-onset multisystem autoimmune disease
    H03012 Autoinflammation and autoimmunity, systemic, with immune dysregulation
  4A44 Vasculitis
    H01698 Giant cell arteritis
    H01382 Polyarteritis nodosa
    H01718 Kawasaki disease
    H02883 Sneddon syndrome
    H01625 Buerger disease
    H01584 IgA vasculitis
    H01767 Henoch-Schonlein purpura nephritis
    H01658 Microscopic polyangiitis
    H01655 Granulomatosis with polyangiitis
    H01468 Eosinophilic granulomatosis with polyangiitis
    H01465 Large-vessel vasculitis
  4A45 Antiphospholipid syndrome
    H01697 Antiphospholipid syndrome
  4A4Y Other specified nonorgan specific systemic autoimmune disorders
    H02537 Autoinflammation, immune dysregulation, and eosinophilia
    H02621 X-linked systemic autoinflammatory disease
  4A4Z Nonorgan specific systemic autoimmune disorders, unspecified
Autoinflammatory disorders
  4A60 Monogenic autoinflammatory syndromes
    H02588 NLRP1-associated autoinflammation with arthritis and dyskeratosis
    H02589 Periodic fever, immunodeficiency, and thrombocytopenia syndrome
    H02591 Fulminant viral hepatitis
    H02592 Familial Behcet-like autoinflammatory syndrome
    H02593 Chronic mucocutaneous ulceration
    H02599 Inherited autoinflammatory disease
    H00288 Familial Mediterranean fever
    H00282 Cryopyrin associated periodic syndrome
    H02159 Familial cold autoinflammatory syndrome
    H02555 Muckle-Wells syndrome
    H02556 CINCA syndrome
    H00912 Tumor necrosis factor receptor-associated periodic syndrome
    H00285 Blau syndrome
    H00287 Pyogenic sterile arthritis, pyoderma gangrenosum, and acne syndrome
    H01743 Autoinflammation and PLCG2-associated antibody deficiency and immune dysregulation
    H01744 Polyglucosan body myopathy
    H02414 Autoinflammation, panniculitis, and dermatosis syndrome
    H02467 Neonatal inflammatory skin and bowel disease
    H02532 Proteasome-associated autoinflammatory syndrome
    H02561 Familial autoinflammatory syndrome with or without immunodeficiency
    H02656 X-linked multisystem autoinflammatory disease with immune dysregulation
    H02660 Autoinflammation with pulmonary and cutaneous vasculitis
    H02672 Systemic autoinflammatory disease with vasculitis
    H02971 VEXAS syndrome
    H03025 Autoinflammatory syndrome with cytopenia, hyperzincemia, and hypercalprotectinemia
  4A61 SAPHO syndrome
  4A62 Behçet disease
    H01476 Behcet disease
  4A6Y Other specified autoinflammatory disorders
    H01117 Chronic recurrent multifocal osteomyelitis
    H01275 Interleukin 1 receptor antagonist deficiency
    H01748 NLRC4 inflammasomopathy
    H02826 Autoinflammation with episodic fever and immune dysregulation
    H02829 Autoinflammation with arthritis and vasculitis
  4A6Z Autoinflammatory disorders, unspecified
Allergic or hypersensitivity conditions
  4A80 Allergic or hypersensitivity disorders involving the respiratory tract
  4A81 Allergic or hypersensitivity disorders involving the eye
  4A82 Allergic or hypersensitivity disorders involving skin or mucous membranes
  4A83 Allergic or hypersensitivity disorders involving the gastrointestinal tract
    H01782 Eosinophilic gastrointestinal disorder
  4A84 Anaphylaxis
    H01359 Anaphylaxis
  4A85 Complex allergic or hypersensitivity conditions
  4A8Y Allergic or hypersensitivity conditions of other specified type
  4A8Z Allergic or hypersensitivity conditions of unspecified type
Immune system disorders involving white cell lineages
  4B00 Disorders of neutrophil number
    H00100 Neutropenic disorders
    H00939 Darsun syndrome
    H01218 P14 deficiency
    H02948 Hereditary neutrophilia
  4B01 Disorders of neutrophil function
  4B02 Eosinopenia
  4B03 Eosinophilia
  4B04 Disorders with decreased monocyte counts
  4B05 Disorders with increased monocyte counts
  4B06 Acquired lymphopenia
  4B07 Acquired lymphocytosis
  4B0Y Other specified immune system disorders involving white cell lineages
    H00234 Pelger-Huet anomaly
    H02051 May-Hegglin anomaly
  4B0Z Immune system disorders involving white cell lineages, unspecified
Certain disorders involving the immune system
  4B20 Sarcoidosis
    H01309 Sarcoidosis
  4B21 Polyclonal hypergammaglobulinaemia
  4B22 Cryoglobulinaemia
  4B23 Immune reconstitution inflammatory syndrome
  4B24 Graft-versus-host disease
    H00084 Graft-versus-host disease
  4B2Y Other specified disorders involving the immune system
    H01479 Castleman disease
    H02669 Inflammatory bowel disease, immunodeficiency, and encephalopathy
4B40 Diseases of thymus
4B4Y Other specified diseases of the immune system
4B4Z Diseases of the immune system, unspecified

[05 Endocrine, nutritional or metabolic diseases]
Endocrine diseases
  Disorders of the thyroid gland or thyroid hormones system
    5A00 Hypothyroidism
      H01186 Abnormal thyroid hormone metabolism
      H00251 Thyroid dyshormonogenesis
      H00249 Thyroid hormone resistance syndrome
      H00250 Congenital nongoitrous hypothyroidism (CHNG)
      H00650 Allan-Herndon-Dudley syndrome
      H01040 Bamforth-Lazarus syndrome
    5A01 Nontoxic goitre
      H02737 Familial multinodular goiter
    5A02 Thyrotoxicosis
      H01269 Congenital hyperthyroidism
      H01645 Hyperthyroidism
      H00082 Graves disease
      H02402 Thyroid eye disease
    5A03 Thyroiditis
      H01647 Subacute thyroiditis
      H00081 Hashimoto thyroiditis
    5A04 Hypersecretion of calcitonin
    5A05 Generalised resistance to thyroid hormone
    5A06 Sick-euthyroid syndrome
    5A0Y Other specified disorders of the thyroid gland or thyroid hormones system
      H02893 Euthyroid hyperthyroxinemia
    5A0Z Disorders of the thyroid gland or thyroid hormones system, unspecified
  Diabetes mellitus
    5A10 Type 1 diabetes mellitus
      H00408 Type 1 diabetes mellitus
      H01224 Ketosis-prone diabetes mellitus
    5A11 Type 2 diabetes mellitus
      H00409 Type 2 diabetes mellitus
    5A12 Malnutrition-related diabetes mellitus
    5A13 Diabetes mellitus, other specified type
      H00410 Maturity onset diabetes of the young (MODY)
      H01228 Insulin-resistant diabetes mellitus with acanthosis nigricans
      H00766 Wolcott-Rallison syndrome
      H02806 Insulinomatosis and diabetes mellitus syndrome
    5A14 Diabetes mellitus, type unspecified
    Acute complications of diabetes mellitus
      5A20 Diabetic hyperosmolar hyperglycaemic state
      5A21 Hypoglycaemia in the context of diabetes mellitus
      5A22 Diabetic acidosis
      5A23 Diabetic coma
      5A24 Uncontrolled or unstable diabetes mellitus
      5A2Y Other specified acute complications of diabetes mellitus
  Other disorders of glucose regulation or pancreatic internal secretion
    5A40 Intermediate hyperglycaemia
    5A41 Hypoglycaemia without associated diabetes
      H01909 Hypoinsulinemic hypoglycemia with hemihypertrophy
    5A42 Increased secretion of glucagon
      H02787 Mahvash disease
    5A43 Abnormal secretion of gastrin
      H01522 Zollinger-Ellison syndrome
    5A44 Insulin-resistance syndromes
      H00419 Congenital generalized lipodystrophy
      H00420 Familial partial lipodystrophy
      H00719 Leprechaunism
      H00942 Rabson-Mendenhall syndrome
      H01474 Acquired generalized lipodystrophy
      H02384 Abdominal obesity-metabolic syndrome
    5A45 Persistent hyperinsulinaemic hypoglycaemia of infancy
      H01267 Familial hyperinsulinemic hypoglycemia
    5A4Y Other specified disorders of glucose regulation or pancreatic internal secretion
      H02760 BDV syndrome
      H03052 Hyperproinsulinemia
    5A4Z Disorders of glucose regulation or pancreatic internal secretion, unspecified
  Disorders of the parathyroids or parathyroid hormone system
    5A50 Hypoparathyroidism
      H01862 Hypoparathyroidism
      H00244 Pseudohypoparathyroidism
    5A51 Hyperparathyroidism
      H00246 Primary hyperparathyroidism
      H01669 Secondary hyperparathyroidism
      H02026 Familial hypocalciuric hypercalcemia
      H02030 Neonatal hyperparathyroidism
    5A5Y Other specified disorders of the parathyroids or parathyroid hormone system
    5A5Z Disorders of the parathyroids or parathyroid hormone system, unspecified
  Disorders of the pituitary hormone system
    5A60 Hyperfunction of pituitary gland
      H01683 Disorders of antidiuretic hormone (ADH) secretion
      H01483 Acromegaly
      H01618 Pituitary gigantism
      H01864 Excessive secretion of growth hormone
      H01388 Hyperprolactinemia
      H01682 Syndrome of inappropriate antidiuretic hormone secretion
      H01294 Nephrogenic syndrome of inappropriate antidiuresis
      H00937 Precocious puberty
      H02018 Central precocious puberty
      H01701 Pituitary TSH hypersecretion
    5A61 Hypofunction or certain other specified disorders of pituitary gland
      H01683 Disorders of antidiuretic hormone (ADH) secretion
      H00254 Growth hormone deficiency
      H00931 Growth hormone insensitivity with immunodeficiency
      H01253 Isolated follicle-stimulating hormone deficiency
      H01274 Growth delay due to insulin-like growth factor I resistance
      H01700 Hypopituitarism
      H01907 Acid-labile subunit deficiency
      H01973 Fertile eunuch syndrome
      H02035 Isolated growth hormone deficiency
      H02036 Combined pituitary hormone deficiency
      H02037 Laron syndrome
      H02038 X-linked panhypopituitarism
      H02039 Kowarski syndrome
      H02040 Insulin-like growth factor I deficiency
      H01011 Adrenocorticotropic hormone deficiency
      H00255 Hypogonadotropic hypogonadism
      H01860 Abnormal pituitary gonadotropin secretion
      H01699 Isolated TSH deficiency
      H02034 Central hypothyroidism and testicular enlargement
      H00253 Neurohypophyseal diabetes insipidus
      H00854 Wolfram syndrome
      H00682 Woodhouse-Sakati syndrome
    5A6Z Disorders of the pituitary hormone system, unspecified
  Disorders of the adrenal glands or adrenal hormone system
    5A70 Cushing syndrome
      H01431 Cushing syndrome
      H00260 Pigmented micronodular adrenocortical disease
      H01820 Carney complex
      H02049 Bilateral macronodular adrenal hyperplasia
      H02879 MIRAGE syndrome
    5A71 Adrenogenital disorders
      H01702 Glucocorticoid resistance syndrome
      H00216 Congenital adrenal hyperplasia
      H02315 Disordered steroidogenesis due to cytochrome P450 oxidoreductase
      H01111 Cortisone reductase deficiency
    5A72 Hyperaldosteronism
      H00602 Glucocorticoid-remediable aldosteronism (GRA)
      H01603 Primary aldosteronism
      H00259 Apparent mineralocorticoid excess syndrome
    5A73 Hypoaldosteronism
      H00258 Aldosterone synthase deficiency
    5A74 Adrenocortical insufficiency
      H01598 Addison disease
      H00177 Neonatal adrenoleukodystrophy
      H00256 Familial glucocorticoid deficiency
      H00257 Achalasia Addisonianism Alacrima syndrome
      H02314 Adrenal insufficiency, congenital, with 46XY sex reversal, partial or complete
      H02316 Adrenal insufficiency, NR5A1 related
      H02319 IMAGE syndrome
    5A75 Adrenomedullary hyperfunction
    5A76 Certain specified disorders of adrenal gland
      H01163 Corticosteroid-binding globulin (CBG) deficiency
    5A7Z Disorders of the adrenal glands or adrenal hormone system, unspecified
  Disorders of the gonadal hormone system
    5A80 Ovarian dysfunction
      H01739 Polycystic ovary syndrome
    5A81 Testicular dysfunction or testosterone-related disorders
      H02019 Familial male-limited precocious puberty
      H02027 Male hypogonadism
    5A8Z Disorders of the gonadal hormone system, unspecified
  Certain disorders of puberty
    5A90 Disorder of puberty due to oestrogen resistance
      H02061 Estrogen resistance syndrome
    5A91 Delayed puberty
    5A92 Peripheral precocious puberty
      H00794 Aromatase excess syndrome
      H00937 Precocious puberty
    5A9Y Other disorders of puberty
      H02020 Aromatase deficiency
    5A9Z Disorders of puberty, unspecified
  Polyglandular dysfunction
    5B00 Autoimmune polyendocrinopathy
      H01972 Autoimmune polyendocrinopathy syndrome type 1
    5B01 Polyglandular hyperfunction
    5B0Y Other specified polyglandular dysfunction
    5B0Z Polyglandular dysfunction, unspecified
  Endocrine disorders, not elsewhere classified
    5B10 Carcinoid syndrome
    5B11 Short stature, not elsewhere classified
    5B12 Constitutional tall stature
  5B3Y Other specified endocrine diseases
    H02773 Menstrual cycle-dependent periodic fever
    H02967 Ogden syndrome
  5B3Z Endocrine diseases, unspecified
Nutritional disorders
  Undernutrition
    5B50 Underweight in infants, children or adolescents
    5B51 Wasting in infants, children or adolescents
    5B52 Acute malnutrition in infants, children or adolescents
    5B53 Stunting in infants, children or adolescents
    5B54 Underweight in adults
    5B55 Vitamin A deficiency
      H01266 Hypercarotenemia and vitamin A deficiency
    5B56 Vitamin C deficiency
      H01580 Vitamin C deficiency
    5B57 Vitamin D deficiency
      H01143 Vitamin D-dependent rickets
    5B58 Vitamin E deficiency
      H00981 Ataxia with isolated vitamin E deficiency (AVED)
    5B59 Vitamin K deficiency
    5B5A Vitamin B1 deficiency
      H01566 Beriberi
      H01565 Wernicke encephalopathy
    5B5B Vitamin B2 deficiency
      H02544 Riboflavin deficiency
    5B5C Vitamin B3 deficiency
      H01582 Pellagra
    5B5D Vitamin B6 deficiency
    5B5E Folate deficiency
    5B5F Vitamin B12 deficiency
    5B5G Biotin deficiency
    5B5H Pantothenic acid deficiency
    5B5J Choline deficiency
    5B5K Mineral deficiencies
      H01925 Transient neonatal zinc deficiency
    Sequelae of malnutrition or certain specified nutritional deficiencies
      5B60 Sequelae of protein-energy malnutrition
      5B61 Sequelae of vitamin A deficiency
      5B62 Sequelae of vitamin C deficiency
      5B63 Sequelae of rickets
      5B6Y Other specified sequelae of malnutrition or certain specified nutritional deficiencies
      5B6Z Sequelae of malnutrition or certain specified nutritional deficiencies, unspecified
    5B70 Essential fatty acid deficiency
    5B71 Protein deficiency
    5B7Y Other specified undernutrition
    5B7Z Unspecified undernutrition
  Overweight, obesity or specific nutrient excesses
    Overweight or obesity
      5B80 Overweight or localised adiposity
      5B81 Obesity
        H02059 Leptin deficiency
        H02060 Leptin receptor deficiency
        H02105 Prohormone convertase 1/3 deficiency
        H02106 Genetic obesity
        H02235 Morbid obesity and spermatogenic failure
    Certain specified nutrient excesses
      5B90 Vitamin excesses
        H01266 Hypercarotenemia and vitamin A deficiency
      5B91 Mineral excesses
      5B9Y Other specified nutrient excesses
      5B9Z Nutrient excesses, unspecified
    5C1Y Other specified overweight, obesity or specific nutrient excesses
  5C3Y Other specified nutritional disorders
  5C3Z Nutritional disorders, unspecified
Metabolic disorders
  Inborn errors of metabolism
    5C50 Inborn errors of amino acid or other organic acid metabolism
      H00167 Phenylketonuria
      H02419 Glycine encephalopathy with normal serum glycine
      H00163 Alkaptonuria
      H00165 Tyrosinemia
      H02936 Hawkinsinuria
      H00171 Histidinemia
      H01233 Urocanase deficiency
      H01583 Hydroxykynureninuria
      H02545 Hypertryptophanemia
      H00188 Hyperlysinemia
      H01242 Saccharopinuria
      H02644 Alpha-aminoadipic and alpha-ketoadipic aciduria
      H02313 5-Oxoprolinase deficiency
      H03069 Immunodeficiency, developmental delay, and hypohomocysteinemia
      H01079 3-Phosphoglycerate dehydrogenase (3-PGDH) deficiency
      H01082 Phosphoserine aminotransferase deficiency
      H02116 Phosphoserine phosphatase deficiency
      H01003 Dimethylglycine dehydrogenase deficiency
      H00191 Nonketotic hyperglycinemia
      H02657 Sarcosinemia
      H02380 D-glyceric aciduria
      H00190 Hyperprolinemia
      H00187 Ornithine transcarbamylase deficiency
      H00189 Ornithinaemia
      H02919 Bachmann-Bupp syndrome
      H01398 Primary hyperammonemia (Urea cycle disorders)
      H01400 Secondary hyperammonemia
      H01028 Argininosuccinic aciduria
      H00164 Carbamoyl phosphate synthetase I deficiency
      H00186 Hyperargininemia
      H00185 Citrullinemia
      H01032 N-acetylglutamate synthase deficiency
      H01268 Hyperornithinemia-hyperammonemia-homocitrullinuria syndrome
      H00182 Cystathioninuria
      H00183 Homocystinuria
      H00184 Hypermethioninemia
      H01237 Sulfite oxidase deficiency
      H01285 Methylcobalamin deficiency type G
      H02311 Molybdenum cofactor deficiency
      H02485 Extraoral halitosis due to MTO deficiency
      H00172 Maple syrup urine disease
      H01076 Beta-ketothiolase deficiency
      H01279 Isobutyryl-CoA dehydrogenase deficiency
      H02136 Branched-chain ketoacid dehydrogenase kinase deficiency
      H02285 Methylmalonate semialdehyde dehydrogenase deficiency
      H02546 Hypervalinemia and hyperleucine-isoleucinemia
      H01349 Methacrylic aciduria
      H00173 Isovaleric acidemia
      H00174 Methylmalonic aciduria
      H00175 Propionic acidemia
      H00180 Holocarboxylase synthetase deficiency
      H00181 3-Methylcrotonylglycinuria
      H00375 SBCAD deficiency
      H00654 Barth syndrome
      H00754 3-Methylglutaconic aciduria
      H01182 Biotinidase deficiency
      H02221 Methylmalonic aciduria and homocystinuria
      H02222 Methylmalonic acidemia and hyperhomocysteinemia, cblX type
      H00074 Canavan disease
      H00178 Glutaric acidemia
      H00835 Succinic semialdehyde dehydrogenase deficiency
      H01146 Aminoacylase 1 deficiency
      H01225 D-2-hydroxyglutaric aciduria
      H01280 L-2-hydroxyglutaric aciduria
      H01283 Malonyl-CoA decarboxylase deficiency
      H02304 Combined D-2- and L-2-hydroxyglutaric aciduria
      H02109 Combined malonic and methylmalonic aciduria
      H03098 Isolated glycolic aciduria
      H01119 Prolidase deficiency
      H01234 Trimethylaminuria
      H00923 Congenital systemic glutamine deficiency
      H01386 Asparagine synthetase deficiency
      H02312 Glutathione synthetase deficiency
      H02750 Glutathionuria
      H02774 Hypotaurinemic retinal degeneration and cardiomyopathy
      H02800 N-acetylaspartate deficiency
      H02846 Global developmental delay, progressive ataxia, and elevated glutamine
      H02847 CASGID syndrome
      H03107 Beta-aminoisobutyric aciduria
    5C51 Inborn errors of carbohydrate metabolism
      H01065 Pentosuria
      H01135 Ribose 5-phosphate isomerase deficiency
      H01189 Transaldolase deficiency
      H02439 Short stature, developmental delay, congenital heart defect
      H02013 Glycerol kinase deficiency
      H00117 Primary hyperoxaluria
      H00069 Glycogen storage disease
      H00150 Danon disease
      H01375 Glucose 6-phosphate dehydrogenase deficiency
      H01760 Hepatic glycogen storage disease
      H01762 Muscle glycogen storage disease
      H01939 Glycogen storage disease type I
      H01940 Glycogen storage disease type II
      H01941 Glycogen storage disease type III
      H01942 Glycogen storage disease type IV
      H01943 Glycogen storage disease type V
      H01944 Glycogen storage disease type VI
      H01945 Glycogen storage disease type VII
      H01946 Glycogen storage disease type XI
      H01947 Fanconi-Bickel syndrome
      H01948 Glycogen storage disease type IX
      H01949 Glycogen storage disease type 0b
      H01950 Glycogen storage disease type 0a
      H01951 Glycogen storage disease type X
      H01952 Glycogen storage disease type XII
      H01953 Glycogen storage disease type XIII
      H01954 Glycogen storage disease type XIV
      H01955 Glycogen storage disease type XV
      H01956 Glycogen storage disease of heart
      H00070 Galactosemia
      H02008 Galactose-1P uridylyltransferase deficiency
      H02009 Galactokinase deficiency
      H02010 Galactose epimerase deficiency
      H00071 Hereditary fructose intolerance
      H00114 Fructose-1,6-bisphosphatase deficiency
      H03062 Essential fructosuria
      H02567 Sorbitol dehydrogenase deficiency with peripheral neuropathy
    5C52 Inborn errors of lipid metabolism
      H01589 Systemic primary carnitine deficiency
      H01981 Carnitine palmitoyltransferase I deficiency
      H01982 Carnitine palmitoyltransferase II deficiency
      H01983 Carnitine-acylcarnitine translocase deficiency
      H02596 Disorders of carnitine transport and the carnitine cycle
      H00392 VLCAD deficiency
      H00488 MCAD deficiency
      H00489 LCHAD deficiency
      H00525 Disorders of mitochondrial fatty-acid oxidation
      H00925 2-Methyl-3-hydroxybutyryl-CoA dehydrogenase (MHBD) deficiency
      H01352 Mitochondrial trifunctional protein deficiency
      H01364 3-Hydroxyacyl-CoA dehydrogenase deficiency
      H01929 2,4-Dienoyl-CoA reductase deficiency
      H01980 SCAD deficiency
      H02085 Acyl-CoA dehydrogenase 9 deficiency
      H00179 3-Hydroxy-3-methylglutaryl-CoA lyase deficiency
      H01121 Succinyl CoA:3-oxoacid CoA transferase (SCOT) deficiency
      H01123 HMG-CoA synthase deficiency
      H00162 Sjogren-Larsson syndrome
      H02284 Leukotriene C4 synthase deficiency
      H02689 Retinal dystrophy with leukodystrophy
      H00161 Smith-Lemli-Opitz syndrome
      H00206 Mevalonate kinase deficiency
      H00617 Desmosterolosis
      H01281 Lathosterolosis
      H03060 Squalene synthase deficiency
      H00151 Cerebrotendinous xanthomatosis
      H00624 Progressive familial intrahepatic cholestasis
      H00628 Congenital bile acid synthesis defect
      H02099 Alpha-methylacyl-CoA racemase deficiency
      H00152 Sitosterolemia
      H00736 Dorfman-Chanarin syndrome
      H01297 Neutral lipid storage disease with myopathy
      H02527 Lipid storage myopathy due to FLAD1 deficiency
      H02711 Acetyl-CoA carboxylase-alpha deficiency
    5C53 Inborn errors of energy metabolism
      H01427 Mitochondrial disease
      H01096 Pyruvate kinase deficiency
      H00072 Pyruvate dehydrogenase complex deficiency
      H01996 Pyruvate dehydrogenase phosphatase deficiency
      H01997 Pyruvate dehydrogenase E1-alpha deficiency
      H01998 Pyruvate dehydrogenase E1-beta deficiency
      H01999 Pyruvate dehydrogenase E2 deficiency
      H02000 Dihydrolipoamide dehydrogenase deficiency
      H02003 Pyruvate dehydrogenase E3-binding protein deficiency
      H00073 Pyruvate carboxylase deficiency
      H02197 Mitochondrial pyruvate carrier deficiency
      H02438 Hyperglycinemia, lactic acidosis, and seizures
      H02520 Phosphoenolpyruvate carboxykinase deficiency
      H01022 Diseases of the tricarboxylic acid cycle
      H02004 Fumarase deficiency
      H02006 Alpha-ketoglutarate dehydrogenase complex deficiency
      H02113 Infantile cerebellar-retinal degeneration
      H02562 Yoon-Bellen neurodevelopmental syndrome
      H00469 Mitochondrial DNA depletion syndrome
      H01389 Alpers syndrome
      H01390 Mitochondrial neurogastrointestinal encephalomyopathy
      H01384 Mitochondrial recessive ataxia syndrome
      H00999 Coenzyme Q10 deficiency
      H00871 Leukoencephalopathy with brain stem and spinal cord involvement and lactate elevation
      H01367 Infantile liver failure
      H01354 Leigh syndrome
      H01369 ATP synthase deficiency
      H00473 Mitochondrial complex I deficiency
      H00891 Combined oxidative phosphorylation deficiency
      H00920 Exocrine pancreatic insufficiency, dyserythropoietic anemia, and calvarial hyperostosis
      H01201 Jensen syndrome
      H01368 Cytochrome c oxidase (COX) deficiency
      H01894 Multiple mitochondrial dysfunctions syndrome
      H02005 Mitochondrial complex II deficiency
      H02007 GRACILE syndrome
      H02086 Mitochondrial complex III deficiency
      H02779 Riboflavin-responsive exercise intolerance
      H01305 Global cerebral hypomyelination
      H01348 Mitochondrial phosphate carrier deficiency
      H00834 Guanidinoacetate methyltransferase deficiency
      H00849 Cerebral creatine deficiency syndrome
      H02181 Idiopathic hyperCKemia
      H02196 X-linked creatine deficiency syndrome
      H01248 Monocarboxylate transporter 1 deficiency
      H01900 Encephalopathy due to defective mitochondrial and peroxisomal fission
      H02518 Neonatal severe encephalopathy with lactic acidosis and brain abnormalities
      H02643 Lipoyltransferase 1 deficiency
      H02841 Hydrops, lactic acidosis, and sideroblastic anemia
    5C54 Inborn errors of glycosylation or other specified protein modification
      H01486 Multiple congenital anomalies-hypotonia-seizures syndrome
      H01487 CHIME syndrome
      H00118 Congenital disorders of glycosylation type I
      H00119 Congenital disorders of glycosylation type II
      H02767 Congenital disorder of deglycosylation
      H02900 Kahrizi syndrome
      H02956 Gillessen-Kaesbach-Nishimura syndrome
      H01188 Tn syndrome
      H01193 Familial tumoral calcinosis
      H00996 Amish infantile epilepsy syndrome
      H01127 PIGM-congenital disorder of glycosylation
      H01489 Inherited glycosylphosphatidylinositol deficiencies
      H02451 Congenital disorder of glycosylation with defective fucosylation
      H02690 Structural heart defects and renal anomalies syndrome
      H02815 Onychodystrophy, osteodystrophy, impaired intellectual development, and seizures syndrome
    5C55 Inborn errors of purine, pyrimidine or nucleotide metabolism
      H00192 Xanthinuria
      H00194 Lesch-Nyhan syndrome
      H00195 Adenine phosphoribosyltransferase deficiency
      H00196 Phosphoribosylpyrophosphate synthetase superactivity
      H00197 Adenylosuccinate lyase deficiency
      H00964 Poor metabolism of thiopurines
      H00966 AICA-ribosiduria
      H02011 Familial juvenile hyperuricemic nephropathy
      H02237 AMP deaminase deficiency
      H03014 Phosphoribosylaminoimidazole carboxylase deficiency
      H00193 Dihydropyrimidine dehydrogenase deficiency
      H00199 Dihydropyrimidinase deficiency
      H00200 Beta-ureidopropionase deficiency
      H03086 Uridine-cytidineuria
      H00290 Aicardi-Goutieres syndrome
      H00878 Cystic leukoencephalopathy without megalencephaly
      H02433 Hypomyelination with brainstem and spinal cord involvement and leg spasticity
    5C56 Lysosomal diseases
      H01425 Lysosomal storage disease
      H00423 Sphingolipidosis
      H00124 GM2 gangliosidoses
      H00281 GM1 gangliosidosis
      H00426 Gangliosidosis
      H02016 Tay-Sachs disease
      H02017 Sandhoff disease
      H00125 Fabry disease
      H00127 Metachromatic leukodystrophy
      H00272 Multiple sulfatase deficiency
      H00126 Gaucher disease
      H00136 Niemann-Pick disease type C
      H00137 Niemann-Pick disease type A/B
      H00138 Farber lipogranulomatosis
      H00148 Lysosomal acid lipase deficiency
      H00424 Defects in the degradation of sphingomyelin
      H01239 Combined SAP deficiency
      H02468 Early childhood-onset progressive leukodystrophy
      H00149 Neuronal ceroid lipofuscinosis
      H02275 Batten disease
      H02276 Kufs disease
      H02277 Santavuori-Haltia disease
      H02278 Jansky-Bielschowsky disease
      H02279 Neuronal ceroid lipofuscinosis due to Cathepsin D deficiency
      H00422 Glycoproteinoses
      H00143 Mucolipidosis II
      H00144 Mucolipidosis IV
      H02130 Mucolipidosis III
      H00139 alpha-Mannosidosis
      H00140 beta-Mannosidosis
      H00141 Fucosidosis
      H00142 Sialidosis
      H00145 Aspartylglucosaminuria
      H00146 Alpha-N-acetylgalactosaminidase deficiency
      H00276 Galactosialidosis
      H00421 Mucopolysaccharidosis
      H00128 Mucopolysaccharidosis type I
      H00129 Mucopolysaccharidosis type II
      H00123 Mucopolysaccharidosis type IV
      H00131 Mucopolysaccharidosis type VI
      H00130 Mucopolysaccharidosis type III
      H00132 Mucopolysaccharidosis type VII
      H00133 Mucopolysaccharidosis type IX
      H02205 Mucopolysaccharidosis-plus syndrome
      H02729 Ain-Naz type of dysostosis multiplex
      H00147 Sialuria
      H00273 Pycnodysostosis
      H00274 Papillon-Lefevre syndrome
      H00425 Lysosomal cysteine protease deficiencies
      H02128 Defects in lysosomal trafficking
    5C57 Peroxisomal diseases
      H00177 Neonatal adrenoleukodystrophy
      H00205 Peroxisome biogenesis disorder
      H00207 Rhizomelic chondrodysplasia punctata
      H01342 Zellweger syndrome
      H02100 Peroxisomal fatty acyl-CoA reductase 1 disorder
      H00075 Refsum disease
      H00176 Adrenoleukodystrophy
      H00407 Peroxisomal beta-oxidation enzyme deficiency
      H00874 Leukoencephalopathy with dystonia and motor neuropathy
      H02096 Peroxisomal acyl-CoA oxidase deficiency
      H02098 D-bifunctional protein deficiency
      H02099 Alpha-methylacyl-CoA racemase deficiency
      H00203 Acatalasemia
    5C58 Inborn errors of porphyrin or heme metabolism
      H02025 Myeloperoxidase deficiency
      H00208 Hyperbilirubinemia
      H02054 Crigler-Najjar syndrome
      H02055 Gilbert syndrome
      H02056 Dubin-Johnson syndrome
      H00624 Progressive familial intrahepatic cholestasis
      H02192 Benign recurrent intrahepatic cholestasis
      H00950 Arthrogryposis, renal dysfunction, and cholestasis
      H01936 Hyperbiliverdinemia
      H02057 Rotor syndrome
      H01763 Porphyria
      H00202 Hepatic porphyria
      H00201 Erythropoietic porphyria
      H03059 Harderoporphyria
      H02929 Heme oxygenase-1 deficiency
    5C59 Inborn errors of neurotransmitter metabolism
      H01005 Dopamine beta-hydroxylase deficiency
      H01161 Aromatic L-amino acid decarboxylase deficiency
      H02597 Sepiapterin reductase deficiency
      H00548 Brunner syndrome
      H01257 GABA-transaminase deficiency
      H02432 Butyrylcholinesterase deficiency
    5C5A Alpha-1-antitrypsin deficiency
      H01103 Alpha-1-antitrypsin deficiency
    5C5Y Other specified inborn errors of metabolism
      H00967 Adiponectin deficiency
      H01567 Thiamine pyrophosphokinase deficiency
      H02441 HUPRA syndrome
      H02727 Triokinase and FMN cyclase deficiency syndrome
      H03049 Hypersulfaturia
    5C5Z Inborn errors of metabolism, unspecified
  Disorders of metabolite absorption or transport
    5C60 Disorders of amino acid absorption or transport
      H00692 Lowe syndrome
      H00275 Cystinosis
      H00901 Cystinuria
      H00843 Hartnup disorder
      H00899 Lysinuric protein intolerance
      H00905 Iminoglycinuria
      H00911 Dicarboxylic aminoaciduria
      H01304 Hyperglycinuria
      H02754 Acute reversible leukoencephalopathy with increased urinary alpha-ketoglutarate
    5C61 Disorders of carbohydrate absorption or transport
      H00115 Congenital sucrase-isomaltase deficiency
      H02090 Trehalase deficiency
      H00836 GLUT1 deficiency syndrome
      H01126 Familial renal glucosuria
      H02575 Lactose intolerance, adult type
      H00116 Congenital lactase deficiency
      H01261 Congenital glucose-galactose malabsorption
    5C62 Disorders of lipid absorption or transport
      H02330 Pancreatic lipase deficiency
    5C63 Disorders of vitamin or non-protein cofactor absorption or transport
      H01252 Hereditary folate malabsorption
      H01262 Formiminotransferase deficiency
      H01295 Neurodegeneration due to cerebral folate transport deficiency
      H02761 Combined immunodeficiency and megaloblastic anemia with or without hyperhomocysteinemia
      H00214 Hypophosphatemic rickets
      H02139 Autosomal recessive hypophosphatemic rickets
      H02141 Autosomal dominant hypophosphatemic rickets
      H02142 X-linked recessive hypophosphatemic rickets
      H02143 X-linked dominant hypophosphatemic rickets
      H00990 Microcephaly, Amish type
      H01124 Pyridoxamine-5'-phosphate oxidase (PNPO) deficiency
      H01183 Thiamine-responsive megaloblastic anemia
      H01205 Coumarin resistance
      H01231 Biotin-thiamine-responsive basal ganglia disease
      H02662 Sulfide quinone oxidoreductase deficiency
      H02671 Sodium-dependent multivitamin transporter deficiency
